PSAT1 (Homo sapiens): relations recorded in KEGG
These relations were computed from reaction records, so a cited paper may support only one of the underlying steps.

PSAT1 catalyses a step that follows the step catalysed by GGH; NIT2; OPLAH [PMID 9516961, 9751079, 12633500, 21651516].
PSAT1 catalyses a step that precedes the step catalysed by BBOX1 [PMID 6497835, 9753662, 12633500, 20599753]; L2HGDH; PLOD1 [PMID 12633500]; PLOD2; PLOD3 [PMID 12633500]; TMLHE [PMID 627563, 11431483, 11802770, 12633500].